Cyclohex-1-ene-1-carboxyl-CoA (cpd06703) in ModelSEED biochemistry

formula C28H40N7O17P3S, charge -4, mass 872.0; SMILES CC(C)(COP(=O)([O-])OP(=O)([O-])OC[C@H]1O[C@@H](n2cnc3c(N)ncnc32)[C@H](O)[C@@H]1OP(=O)([O-])[O-])[C@@H](O)C(=O)NCCC(=O)NCCSC(=O)C1=CCCCC1; InChIKey YTTZSBMCHSFQSJ-TYHXJLICSA-J

Synonyms: 3'-phosphonatoadenosine 5'-{3-[(3R)-4-{[3-({2-[(cyclohex-1-ene-1-carbonyl)sulfanyl]ethyl}amino)-3-oxopropyl]amino}-3-hydroxy-2,2-dimethyl-4-oxobutyl] diphosphate}; cyclohex-1-ene-1-carbonyl-CoA; cyclohex-1-ene-1-carbonyl-coenzyme A(4-); cyclohex-1-ene-1-formyl-CoA(4-); cyclohex-1-ene-1-formyl-coenzyme A(4-)

KEGG C09811; MetaCyc CPD-533; ChEBI 76270

Formed in:
- 2-Hydroxycyclohexane-1-carboxyl-CoA => H2O + Cyclohex-1-ene-1-carboxyl-CoA (rxn03879, EC 4.2.1.-)
- Cyclohexane-1-carboxyl-CoA + A <=> Cyclohex-1-ene-1-carboxyl-CoA + AH2 (rxn06944, EC 1.3.-.-)
- 2 H+ + Cyclohexa-1,5-dienecarbonyl-CoA <=> Cyclohex-1-ene-1-carboxyl-CoA (rxn16112)
- Cyclohexa-1,5-dienecarbonyl-CoA + Donor-H2 <=> Cyclohex-1-ene-1-carboxyl-CoA + Acceptor (rxn20701)
- Cyclohexane-1-carboxyl-CoA + Acceptor <=> Cyclohex-1-ene-1-carboxyl-CoA + Donor-H2 (rxn20703)
- Cyclohexane-1-carboxyl-CoA + Electron-transferring flavoprotein <=> Cyclohex-1-ene-1-carboxyl-CoA + Reduced electron-transferring flavoprotein (rxn40353, EC 1.3.8.11)
- Cyclohexane-1-carboxyl-CoA + ETF-Oxidized <=> Cyclohex-1-ene-1-carboxyl-CoA + ETF-Reduced (rxn45019, EC 1.3.8.11)
- H+ + Cyclohexane-1-carboxyl-CoA + oxidized [electron-transfer flavoprotein] <=> Cyclohex-1-ene-1-carboxyl-CoA + Reduced electron-transferring flavoprotein (rxn50908)
- NADP + Cyclohexane-1-carboxyl-CoA <=> NADPH + H+ + Cyclohex-1-ene-1-carboxyl-CoA (rxn54773)
- cyclohex-2-ene-1-carbonyl-CoA => Cyclohex-1-ene-1-carboxyl-CoA (rxn57080)
Consumed in:
- Cyclohex-1-ene-1-carboxyl-CoA + Electron-transferring flavoprotein <=> Cyclohexa-1,5-dienecarbonyl-CoA + Reduced electron-transferring flavoprotein (rxn39933, EC 1.3.8.10)
- Cyclohex-1-ene-1-carboxyl-CoA + ETF-Oxidized <=> Cyclohexa-1,5-dienecarbonyl-CoA + ETF-Reduced (rxn45524, EC 1.3.8.10)
- H+ + Cyclohex-1-ene-1-carboxyl-CoA + oxidized [electron-transfer flavoprotein] <=> Cyclohexa-1,5-dienecarbonyl-CoA + Reduced electron-transferring flavoprotein (rxn48800)